Reaction: a peptidoglycan internal segment with cleaved pentaglycine bridge = a peptidoglycan with pentaglycine bridge
Not balanced or not checked.
Compounds:
- a peptidoglycan internal segment with cleaved pentaglycine bridge (MNXM97689; metacycM:Peptidoglycan-With-Cle-Pentagly-Bridges), C95H155N27O46*2, charge 0, SMILES [*]O[C@@H]1O[C@H](CO)[C@@H](O[C@@H]2O[C@H](CO)[C@@H](O[C@@H]3O[C@H](CO)[C@@H](O[C@@H]4O[C@H](CO)[C@@H](O[*])[C@H](O)[C@H]4NC(C)=O)[C@H](O[C@H](C)C(=O)N[C@@H](C)C(=O)N[C@H](CCC(=O)N[C@@H](CCCCNC(=O)CNC(=O)CNC(=O)CNC(=O)CNC(=O)C[NH3+])C(=O)N[C@H](C)C(=O)[O-])C(N)=O)[C@H]3NC(C)=O)[C@H](O)[C@H]2NC(C)=O)[C@H](O[C@H](C)C(=O)N[C@@H](C)C(=O)N[C@H](CCC(=O)N[C@@H](CCCCNC(=O)CNC(=O)CNC(=O)CNC(=O)CNC(=O)C[NH3+])C(=O)N[C@H](C)C(=O)N[C@H](C)C(=O)[O-])C(N)=O)[C@H]1NC(C)=O
- a peptidoglycan with pentaglycine bridge (MNXM97700; seedM:cpd24093)

The same reaction in each source database:
- ModelSEED: a peptidoglycan with pentaglycine bridge = a fragment of peptidoglycan with cleaved pentaglycine bridge

Names: glycyl-glycine endopeptidase; 3.4.24.75-RXN.c; lysostaphin
EC numbers: 3.4.24.75 (lysostaphin)
Source identifiers: ModelSEED rxn18157
MetaNetX MNXR174493
